MNXR183931: reaction in the MetaNetX namespace

Reaction: 4'-hydroxyechinenone + Acceptor + H2O = echinenone + a reduced two electron carrier + O2
Not balanced or not checked.

The same reaction in each source database:
- MetaCyc RXN-18964: echinenone + dioxygen + a reduced two electron carrier => 4'-hydroxyechinenone + H2O + an oxidized electron carrier
- ModelSEED rxn41242: O2 + Echinenone + Donor-H2 = H2O + Acceptor + 4'-hydroxyechinenone
